Text mining of the figure suggests these Homo sapiens genes: TNF, IRF1, CASP3, CASP7, IL33, MLKL
Text mining of the figure suggests these Mus musculus genes: Tnf, Irf1, Casp3, Casp7, Mlkl

Caption: Cytokine storm during SARS-CoV-2 infection (). SARS-CoV-2 enters the host through the respiratory tract. After entering the cells, they will replicate and invade the adjacent cells and extracellular space, of which respiratory symptoms are the most common. After the innate immune system is activated, innate immune cells such as dendritic cells, macrophages and natural killer cells react and release pro-inflammatory cytokines such as TNF and IFN- γ to control infection. When the release of proinflammatory cytokines is unbalanced, it will cause inflammatory cell death characterized by pyroptosis, apoptosis, and necroptosis (PANoptosis). It is characterized by a sharp increase in cytokines and a positive feedback loop in the pathway of programmed cell death related to inflammation, which we call cytokine storm, which can eventually develop into multiple organ dysfunction. Under the joint action of TNF and IFN- γ, it can activate JAK-STAT1-IRF1 axis, induce nitric oxide production and drive caspase8/FADD-mediated PANoptosis.
Paper: Immune response induced by novel coronavirus infection. Ying Sun, et al. Front Cell Infect Microbiol. 2022;12:988604. PMC9641212, F1
Pathway figure: Immune response induced by novel coronavirus infection
